L-lysine biosynthesis via DAP pathway in Glaesserella parasuis serovar 5 (strain SH0165) (Haemophilus parasuis)

Class: Amino-acid biosynthesis

Sub-pathway: (S)-tetrahydrodipicolinate from L-aspartate
Step 4 of 4: 4-hydroxy-tetrahydrodipicolinate reductase, gene dapB (HAPS_2274), UniProt B8F8Q1, EC 1.17.1.8
  (S)-2,3,4,5-tetrahydrodipicolinate + NAD(+) + H2O = (2S,4S)-4-hydroxy-2,3,4,5-tetrahydrodipicolinate + NADH + H(+) [RHEA:35323]
  (S)-2,3,4,5-tetrahydrodipicolinate + NADP(+) + H2O = (2S,4S)-4-hydroxy-2,3,4,5-tetrahydrodipicolinate + NADPH + H(+) [RHEA:35331]
  Location: Cytoplasm
  Function: Catalyzes the conversion of 4-hydroxy-tetrahydrodipicolinate (HTPA) to tetrahydrodipicolinate.
  Evidence for the pathway: by sequence model

Sub-pathway: LL-2,6-diaminopimelate from (S)-tetrahydrodipicolinate (succinylase route)
Step 3 of 3: Succinyl-diaminopimelate desuccinylase, gene dapE (HAPS_2008), UniProt B8F824, EC 3.5.1.18
  N-succinyl-(2S,6S)-2,6-diaminopimelate + H2O = (2S,6S)-2,6-diaminopimelate + succinate [RHEA:22608]
  Cofactors: Zn(2+), Co(2+)
  Evidence for the pathway: by sequence model

Sub-pathway: DL-2,6-diaminopimelate from LL-2,6-diaminopimelate
Step 1 of 1: Diaminopimelate epimerase, gene dapF (HAPS_2073), UniProt B8F878, EC 5.1.1.7
  (2S,6S)-2,6-diaminopimelate = meso-2,6-diaminopimelate [RHEA:15393]
  Location: Cytoplasm
  Function: Catalyzes the stereoinversion of LL-2,6-diaminopimelate (L,L-DAP) to meso-diaminopimelate (meso-DAP), a precursor of L-lysine and an essential component of the bacterial peptidoglycan.
  Evidence for the pathway: by sequence model
